Pcdhga1-Pcdhgb2 complex
Mus musculus, CORUM

The interactions between CNR/Pcdhalpha and Pcdhgamma regulate their surface expression and contribute to the combinatorial diversity of cell recognition proteins in the brain.

Functions: intracellular protein transport; protein targeting; protein transport; protein localization; cell adhesion
Cell line: brain
Purification: coimmunoprecipitation
Reference: PMID 15347688

Subunits (2):
- Pcdha4 (protocadherin alpha 4): Protocadherin alpha-4 
- Pcdhgb2 (protocadherin gamma subfamily B, 2): Protein Pcdhgb2
